C2 calcium-dependent domain-containing protein 6
KEGG ortholog K25947
Symbol: C2CD6, ALS2CR11

## Diseases
- Globozoospermia (H01208)
- Spermatogenic failure (H01282)

## Functional classification
- KEGG Orthology (KO) > Not Included in Pathway or Brite > Unclassified: signaling and cellular processes > Transport

## Genes in model organisms
- Homo sapiens (human): CATSPERT
- Mus musculus (house mouse): Capstert

## References
- Yang F et al. C2CD6 regulates targeting and organization of the CatSper calcium channel complex in sperm flagella. Development 149:dev199988 (2022) doi:10.1242/dev.199988
